Possible Homo sapiens genes, matched automatically to the figure's text: SIRPA, CAD, MSC, CD47

Caption: Application of EVs in circulatory system injury. (a) cerebrospinal fluid-derived EVs promote vascular regeneration through the PI3K/AKT signaling pathway; adapted with permission from ref. [92], copyright 2023, the authors; (b) schematic diagram of P-EV fabrication and targeted therapy for angiogenesis; adapted with permission from ref. [93], copyright 2021, the authors; (c) schematic diagram of the assembly of engineered artificial stem cells (Tβ4-ASCs) and their cardioprotective effects on the sustained release of Tβ4 exosomes in myocardial infarction; adapted with permission from ref. [132], copyright 2022, the authors; (d) schematic of hNVs with genetic editing enhance phagocytosis and mitigate inflammation for the I/R; adapted with permission from ref. [98], copyright 2024, American Chemical Society. EVs extracellular vesicles, IL interleukin hNVs hybrid nanovesicles, SαV-NVs SIRPα variants, MSCs mesenchymal stem cells, PLT-NVs platelet-derived nanovesicles
Paper: Engineered extracellular vesicles for tissue repair and regeneration. Yan Zhang, et al. Burns Trauma. 2024;12(NA). PMC11495891, F6
Pathway figure: Application of EVs in circulatory system injury
